Type: protein
Organism: Homo sapiens

Curated causal relations that act on it:
- Ub:E1 (UBA1 substrate) (complex: UBA1, Ubiquitin) up-regulates the activity of [this protein] by ubiquitination.
  Evidence (PMID 34199813; Homo sapiens): The ubiquitination process is mediated sequentially by three classes of enzymes consisting of a Ub-activating enzyme E1, a Ub-conjugating enzyme E2, and a Ub ligase E3. Ub is first activated by E1 in an adenosine 5′-triphosphate (ATP)-dependent manner t
- Ub:E1 (UBA6 substrate) (complex: UBA6, Ubiquitin) up-regulates the activity of [this protein] by ubiquitination.
  Evidence (PMID 34199813; Homo sapiens): The ubiquitination process is mediated sequentially by three classes of enzymes consisting of a Ub-activating enzyme E1, a Ub-conjugating enzyme E2, and a Ub ligase E3. Ub is first activated by E1 in an adenosine 5′-triphosphate (ATP)-dependent manner t

Regulated entity: UBE2G1
Identifier: P62253
Protein name: Ubiquitin-conjugating enzyme E2 G1